3-Aminopropyl(dimethyl)sulfanium
KEGG compound C23001
Also called: Dimethylsulfoniopropanoate-amine; DMSP-amine

Properties:
* Formula: C5H14NS
* Exact mass: 120.0847
* Mol weight: 120.24

Reactions:
* S-Methyl-L-methionine <=> 3-Aminopropyl(dimethyl)sulfanium (R13449)
* 3-Aminopropyl(dimethyl)sulfanium <=> 3-Dimethylsulfoniopropionaldehyde (R13450)

Pathways:
* Sulfur metabolism (map00920)
* Microbial metabolism in diverse environments (map01120)

Cross-references:
* PubChem: 505120109
